MNXR166369: red chlorophyll catabolite reductase

Reaction: 2 oxidized [2Fe-2S]-[ferredoxin] + primary fluorescent chlorophyll catabolite = 2 reduced [2Fe-2S]-[ferredoxin] + red chlorophyll catabolite
Not balanced or not checked.
Compounds:
- oxidized [2Fe-2S]-[ferredoxin] (MNXM1089881; rheaG:10000)
- primary fluorescent chlorophyll catabolite (MNXM736881; chebi:77670), C35H39N4O7, charge -1, SMILES C=CC1=C(C)C(CC2=N/C(=C3\C4=C(C(=O)[C@@H]3C(=O)OC)C(C)=C(CC3=C(CC)C(C)=C(C=O)N3)N4)[C@@H](CCC(=O)[O-])[C@@H]2C)NC1=O
- reduced [2Fe-2S]-[ferredoxin] (MNXM1089882; rheaG:10001)
- red chlorophyll catabolite (MNXM736916; chebi:58716), C35H36N4O7, charge -2, SMILES C=CC1=C(C)/C(=C/C2=N/C(=C3\C4=C(C(=O)[C-]3C(=O)OC)C(C)=C(CC3=C(CC)C(C)=C(C=O)N3)N4)[C@@H](CCC(=O)[O-])[C@@H]2C)NC1=O
EC numbers: 1.3.7.12 (red chlorophyll catabolite reductase)

The same reaction in each source database:
- Rhea 24752: primary fluorescent chlorophyll catabolite + 2 oxidized [2Fe-2S]-[ferredoxin] = red chlorophyll catabolite + 2 reduced [2Fe-2S]-[ferredoxin] + 3 H(+)
